1-(9Z)-octadecenoyl-2-octadecanoyl-sn-glycero-3-phosphocholine + N-(acetyl)-sphing-4-enine = 2-octadecanoyl-sn-glycero-3-phosphocholine + 1-(9Z-octadecenoyl)-N-(acetyl)-sphing-4-enine
Rhea reaction RHEA:38791

Left side:
- 1-(9Z)-octadecenoyl-2-octadecanoyl-sn-glycero-3-phosphocholine [1-oleoyl-2-stearoyl-sn-glycero-3-phosphocholine]: CHEBI:76073; formula C44H86NO8P, charge 0; SMILES CCCCCCCC/C=C\CCCCCCCC(=O)OC[C@H](COP(=O)([O-])OCC[N+](C)(C)C)OC(=O)CCCCCCCCCCCCCCCCC
- N-(acetyl)-sphing-4-enine [N-acetylsphingosine]: CHEBI:46979; formula C20H39NO3, charge 0; SMILES CCCCCCCCCCCCC/C=C/[C@@H](O)[C@H](CO)NC(C)=O
Right side:
- 2-octadecanoyl-sn-glycero-3-phosphocholine [2-stearoyl-sn-glycero-3-phosphocholine]: CHEBI:76076; formula C26H54NO7P, charge 0; SMILES CCCCCCCCCCCCCCCCCC(=O)O[C@H](CO)COP(=O)([O-])OCC[N+](C)(C)C
- 1-(9Z-octadecenoyl)-N-(acetyl)-sphing-4-enine [1-O-oleoyl-N-acetylsphingosine]: CHEBI:76054; formula C38H71NO4, charge 0; SMILES CCCCCCCC/C=C\CCCCCCCC(=O)OC[C@H](NC(C)=O)[C@H](O)/C=C/CCCCCCCCCCCCC
Reaction SMILES (left to right): CCCCCCCC/C=C\CCCCCCCC(=O)OC[C@H](COP(=O)([O-])OCC[N+](C)(C)C)OC(=O)CCCCCCCCCCCCCCCCC.CCCCCCCCCCCCC/C=C/[C@@H](O)[C@H](CO)NC(C)=O>>CCCCCCCCCCCCCCCCCC(=O)O[C@H](CO)COP(=O)([O-])OCC[N+](C)(C)C.CCCCCCCC/C=C\CCCCCCCC(=O)OC[C@H](NC(C)=O)[C@H](O)/C=C/CCCCCCCCCCCCC
Status: approved, chemically balanced.
Specific form of: N-(acetyl)-sphing-4-enine + a 1,2-diacyl-sn-glycero-3-phosphocholine = 1-O-acyl-N-(acetyl)-sphing-4-enine + a 2-acyl-sn-glycero-3-phosphocholine (RHEA:44512)

Enzymes curated in Swiss-Prot (5 proteins, 5 organisms):
- Homo sapiens (Human): PLA2G15, Lysosomal phospholipase A and acyltransferase (Q8NCC3; physiological direction left-to-right; experimental; PMID:29724779)
- Mus musculus (Mouse): Pla2g15, Lysosomal phospholipase A and acyltransferase (Q8VEB4; physiological direction left-to-right; experimental; PMID:16837646)
- Bos taurus (Bovine): PLA2G15, Lysosomal phospholipase A and acyltransferase (Q8WMP9; physiological direction left-to-right; by similarity)
- Canis lupus familiaris (Dog) (Canis familiaris): PLA2G15, Lysosomal phospholipase A and acyltransferase (Q6XPZ3; physiological direction left-to-right; by similarity)
- Rattus norvegicus (Rat): Pla2g15, Lysosomal phospholipase A and acyltransferase (Q675A5; physiological direction left-to-right; by similarity)

Literature: PMID:16837646, PMID:29724779
